aluminum oxide hydroxide
Mus musculus, Comparative Toxicogenomics Database, MeSH C069471

Aluminum oxide hydroxide results in increased secretion of protein:
- Cxcl15 (PMID 26437923)

Effects on cell and tissue processes:
- aluminum oxide hydroxide results in decreased cell population proliferation, in Leukocytes (PMID 26437923)
- aluminum oxide hydroxide results in decreased cell population proliferation, in Blood Platelets (PMID 26437923)
- aluminum oxide hydroxide results in increased cell population proliferation, in Neutrophils (PMID 26437923)
